MNXR153844: 2 4 dienoyl CoA reductase

Reaction: 2 trans 4 cis decadienoyl CoA (MNXM1092831) + NADPH (MNXM738702) = (2E)-decenoyl-CoA (MNXM1104631) + NADP(+) (MNXM5)
Not balanced or not checked.

The same reaction in each source database:
- BiGG 24DECOAR (2 4 dienoyl CoA reductase): Trans-Dec-2-enoyl-CoA + Nicotinamide adenine dinucleotide phosphate = H+ + Nicotinamide adenine dinucleotide phosphate - reduced + 2 trans 4 cis decadienoyl CoA
